Ortholog: cytochrome P450 monooxygenase 3
KEGG ortholog K12919
Symbol: P450III, CYP69A

Reactions catalysed:
  Gibberellin A7 <=> Gibberellin A3 (R06618)
  Gibberellin A4 <=> Gibberellin A1 (R06619)

Pathways:
  Diterpenoid biosynthesis (map00904)
  Metabolic pathways (map01100)
  Biosynthesis of secondary metabolites (map01110)

Modules:
  Gibberellin A1 biosynthesis, GGPP => GA1 (M00929)

Functional classification:
  KEGG Orthology (KO) > Brite Hierarchies > Protein families: metabolism > Cytochrome P450
  Cytochrome P450 > Cytochrome P450, fungi type > CYP69 family

References:
  Tudzynski B et al. The gibberellin 20-oxidase of Gibberella fujikuroi is a multifunctional monooxygenase. J Biol Chem 277:21246-53 (2002) doi:10.1074/jbc.M201651200
